IZUMO1
Organism: Homo sapiens
Protein name: Izumo sperm-egg fusion protein 1

Receptors in cell-cell communication lists:
1. CD9 (CD9 antigen): listed by CellTalkDB, HPMR (via LIANA), LIANA consensus, NicheNet v2; PMID 30517645
2. IZUMO1R (Sperm-egg fusion protein Juno): listed by CellTalkDB, ConnectomeDB2025, LIANA consensus, NicheNet v2; PMID 27416963, 27309808, 30517645
3. LILRA5 (Leukocyte immunoglobulin-like receptor subfamily A member 5): listed by NicheNet v2